# Hip1R-cortactin complex

Organism: Homo sapiens

## Subunits
Src substrate cortactin (CTTN, UniProt Q14247). Contributes to the organization of the actin cytoskeleton and cell shape (PubMed:21296879). Plays a role in the formation of lamellipodia and in cell migration. Plays a role in the regulation of neuron morphology, axon growth and formation of neuronal growth cones (By similarity). Through its interaction with CTTNBP2, involved in the regulation of neuronal spine density (By similarity). Plays a role in the invasiveness of cancer cells, and the formation of metastases (PubMed:16636290). Plays a role in focal adhesion assembly and turnover (By similarity). In complex with ABL1 and MYLK regulates cortical actin-based cytoskeletal rearrangement critical to sphingosine 1-phosphate (S1P)-mediated endothelial cell (EC) barrier enhancement (PubMed:20861316). Plays a role in intracellular protein transport and endocytosis, and in modulating the levels of potassium channels present at the cell membrane (PubMed:17959782). Plays a role in receptor-mediated endocytosis via clathrin-coated pits (By similarity). Required for stabilization of KCNH1 channels at the cell membrane (PubMed:23144454).
Huntingtin-interacting protein 1-related protein (HIP1R, UniProt O75146). Component of clathrin-coated pits and vesicles, that may link the endocytic machinery to the actin cytoskeleton. Binds 3-phosphoinositides (via ENTH domain). May act through the ENTH domain to promote cell survival by stabilizing receptor tyrosine kinases following ligand-induced endocytosis.